1,5-anhydroglucitol
Rattus norvegicus, Comparative Toxicogenomics Database, MeSH C006584

Effects on cell and tissue processes:
- [Saccharin affects carbohydrate metabolic process] which results in decreased abundance of 1,5-anhydroglucitol metabolite, in Plasma (PMID 35588986)
